MT-ND6: pathway-derived functional interactions
Reactome functional interaction network. Organism: Homo sapiens.

- MT-ND6 is acted on by [activation] COQ10A, COQ10B, DMAC1, DMAC2, FOXRED1, SFXN4.
- MT-ND6 is functionally linked, without direction, to [same complex, shared input] ACAD9, COA1, ECSIT, MT-ND1, MT-ND2, MT-ND3, MT-ND4, MT-ND5, NDUFA1, NDUFA10, NDUFA11, NDUFA12, NDUFA13, NDUFA2, NDUFA3, NDUFA5, NDUFA6, NDUFA7, NDUFA8, NDUFA9, NDUFAB1, NDUFAF1, NDUFAF2, NDUFAF3, NDUFAF4, NDUFAF5, NDUFAF6, NDUFAF7, NDUFB1, NDUFB10, NDUFB11, NDUFB2, NDUFB3, NDUFB4, NDUFB5, NDUFB6, NDUFB7, NDUFB8, NDUFB9, NDUFC1, NDUFC2, NDUFS1, NDUFS2, NDUFS3, NDUFS4, NDUFS5, NDUFS6, NDUFS7, NDUFS8, NDUFV1, NDUFV2, NDUFV3, TIMMDC1, TMEM126B, TMEM186, YME1L1.